EC 1.6.2.2, cytochrome-b5 reductase (SABIO-RK enzyme)
Other names: NADH:ferricytochrome-b5 oxidoreductase; cytochrome b5 reductase; dihydronicotinamide adenine dinucleotide-cytochrome b5 reductase; reduced nicotinamide adeninedinucleotide-cytochrome b5 reductase; NADH-ferricytochrome b5 oxidoreductase; NADH-cytochrome b5 reductase; NADH 5alpha-reductase; NADH-cytochrome-b5 reductase
Class: Oxidoreductases > Acting on NADH or NADPH > With a cytochrome as acceptor

Reactions measured:
- NADH + H+ + 2 Ferricytochrome b5 <-> NAD+ + 2 Ferrocytochrome b5
- NADH + 2 Hexacyanoferrate(III) <-> NAD+ + H+ + 2 Hexacyanoferrate(II)
- NADPH + 2 Hexacyanoferrate(III) <-> H+ + NADP+ + 2 Hexacyanoferrate(II)
- NADH + H+ + Cytochrome c <-> NAD+ + Reduced cytochrome c
- H+ + NADPH + Cytochrome c <-> NADP+ + Reduced cytochrome c